MNXR111421: R07836

Reaction: Thiobenzamide S-oxide (MNXM1104803) + NADP(+) (MNXM5) + H2O (WATER) = Thiobenzamide (MNXM13031) + H(+) (MNXM1) + O2 (MNXM735438) + NADPH (MNXM738702)
Mass and charge balanced.
Compounds:
- Thiobenzamide S-oxide (MNXM1104803; chebi:80420), C7H7NOS, charge 0, SMILES NC(=S=O)C1=CC=CC=C1
- NADP(+) (MNXM5; chebi:58349), C21H25N7O17P3, charge -3, SMILES NC(=O)C1=CC=C[N+]([C@@H]2O[C@H](COP(=O)([O-])OP(=O)([O-])OC[C@H]3O[C@@H](N4C=NC5=C4N=CN=C5N)[C@H](OP(=O)([O-])[O-])[C@@H]3O)[C@@H](O)[C@H]2O)=C1
- H2O (WATER; mnx:WATER), H2O, charge 0, SMILES [H]O[H]
- Thiobenzamide (MNXM13031; chebi:80418), C7H7NS, charge 0, SMILES NC(=S)C1=CC=CC=C1
- H(+) (MNXM1; mnx:PROTON), H, charge 1, SMILES [H+]
- O2 (MNXM735438; chebi:15379), O2, charge 0, SMILES O=O
- NADPH (MNXM738702; chebi:57783), C21H26N7O17P3, charge -4, SMILES NC(=O)C1=CN([C@@H]2O[C@H](COP(=O)([O-])OP(=O)([O-])OC[C@H]3O[C@@H](N4C=NC5=C4N=CN=C5N)[C@H](OP(=O)([O-])[O-])[C@@H]3O)[C@@H](O)[C@H]2O)C=CC1
EC numbers: 1.14.13.-

The same reaction in each source database:
- KEGG R07836: Thiobenzamide + Oxygen + NADPH + H+ <=> Thiobenzamide S-oxide + NADP+ + H2O
- ModelSEED rxn07627 (R07836): NADPH + O2 + H+ + Thiobenzamide = H2O + NADP + Thiobenzamide S-oxide
